RHEA:70107: (S)-5-carboxymethyl-tetronate + o-quinone methide = penilactone D + H(+)

Left side:
- (S)-5-carboxymethyl-tetronate [(S)-5-carboxymethyl-tetronate(1−)]: CHEBI:188932; formula C6H5O5, charge -1; SMILES O=C([O-])C[C@@H]1OC(=O)C=C1O
- o-quinone methide [ortho-quinone methide]: CHEBI:188927; formula C10H10O3, charge 0; SMILES C=C1C(=O)C(C)=CC(C(C)=O)=C1O
Right side:
- penilactone D [penilactone D(2−)]: CHEBI:188934; formula C16H14O8, charge -2; SMILES CC(=O)c1cc(C)c(O)c(CC2=C([O-])[C@H](CC(=O)[O-])OC2=O)c1O
- H(+) [hydron]: CHEBI:15378; formula H, charge 1; SMILES [H+]
Reaction SMILES (left to right): O=C([O-])C[C@@H]1OC(=O)C=C1O.C=C1C(=O)C(C)=CC(C(C)=O)=C1O>>CC(=O)C1=CC(C)=C(O)C(CC2=C([O-])[C@H](CC(=O)[O-])OC2=O)=C1O.[H+]
Status: approved, chemically balanced.

Literature: PMID:30811183
